Pathway figure: Schematic model for the role of ROS/Akt/ASK1/p38 signaling pathway in nickel-induced apoptosis
Paper: Reactive Oxygen Species-Activated Akt/ASK1/p38 Signaling Pathway in Nickel Compound-Induced Apoptosis in BEAS 2B Cells. Jingju Pan, et al. Chem Res Toxicol. 2010 Mar 15;23(3):568-577. PMC2838407, F6
Candidate Homo sapiens genes, from OCR of the figure and alias matching: AKT3, MAPK10, MAPK11, MAPK14, MAP3K5, MAPK8, AKT2, MAPK12, MAPK13, AKT1, MAPK9

Caption: Schematic model for the role of ROS/Akt/ASK1/p38 signaling pathway in nickel-induced apoptosis. Nickel-generated ROS stimulate the phosphorylation of Akt, which in turn activates the ASK1 by phosphorylating ASK1 on Thr838, then followed by p38 activation, leading to an apoptotic effect.
